Published model iRS1597: genome-scale metabolic model of Arabidopsis thaliana

The model has 1576 reactions, 1913 metabolites and 1195 genes. Metabolites by compartment: cytoplasm 1690, plastid 99, peroxisome 59, mitochondrion 52, vacuole 13.
The model file names no subsystems; reactions are grouped by the subsystem or pathway that their identifiers have in BiGG, VMH, KEGG or MetaCyc, so a group may be only a fragment of its pathway.

Subsystems (reactions, genes):
- Reactions with no subsystem: 157, 311
- Transport: 90, 0
- Fatty acid biosynthesis: 74, 29
- Purine metabolism: 57, 54
- Phenylpropanoid biosynthesis: 38, 106
- Flavonoid biosynthesis: 35, 16
- Pyrimidine metabolism: 31, 16
- Steroid biosynthesis: 30, 21
- Ubiquinone and other terpenoid-quinone biosynthesis: 30, 44
- Cysteine and methionine metabolism: 28, 42
- Porphyrin and chlorophyll metabolism: 27, 22
- Carotenoid biosynthesis: 27, 82
- Biosynthesis of unsaturated fatty acids: 25, 14
- Glycine, serine and threonine metabolism: 24, 38
- Glycolysis / Gluconeogenesis: 22, 44
- Valine, leucine and isoleucine degradation: 22, 23
- Diterpenoid biosynthesis: 22, 11
- Starch and sucrose metabolism: 21, 48
- Glycerophospholipid metabolism: 21, 18
- Tryptophan metabolism: 21, 37
- Aminoacyl-tRNA biosynthesis: 21, 30
- alpha-Linolenic acid metabolism: 21, 22
- Arginine and proline metabolism: 19, 17
- N-Glycan biosynthesis: 19, 36
- Pentose phosphate pathway: 19, 29
- Metabolism of xenobiotics by cytochrome P450: 19, 17
- Fatty acid elongation: 18, 6
- Phenylalanine, tyrosine and tryptophan biosynthesis: 17, 24
- Fatty Acid Degradation: 15, 16
- Folate biosynthesis: 15, 26
- Tyrosine metabolism: 15, 21
- Fructose and mannose metabolism: 15, 55
- Terpenoid backbone biosynthesis: 15, 21
- Brassinosteroid biosynthesis: 15, 7
- Exchange and demand reactions: 15, 0
- Galactose metabolism: 14, 16
- Histidine metabolism: 14, 16
- Limonene and pinene degradation: 14, 84
- Phenylalanine metabolism: 13, 84
- Valine, leucine and isoleucine biosynthesis: 13, 12
- Naphthalene degradation: 13, 12
- Pantothenate and CoA biosynthesis: 12, 10
- Ascorbate and aldarate metabolism: 12, 81
- Sphingolipid metabolism: 12, 79
- Alanine, aspartate and glutamate metabolism: 11, 19
- Aminobenzoate degradation: 11, 78
- Drug metabolism - other enzymes: 11, 11
- Citrate cycle (TCA cycle): 10, 14
- Nitrogen metabolism: 9, 14
- Thiamine metabolism: 9, 8
- Inositol phosphate metabolism: 9, 19
- Cyanoamino acid metabolism: 9, 7
- Steroid hormone biosynthesis: 9, 11
- Glycosphingolipid biosynthesis - lacto and neolacto series: 9, 22
- Glyoxylate and dicarboxylate metabolism: 8, 14
- Amino sugar and nucleotide sugar metabolism: 8, 8
- Riboflavin metabolism: 8, 8
- Nicotinate and nicotinamide metabolism: 8, 10
- Pyruvate metabolism: 8, 18
- Glutathione metabolism: 8, 20
- Pentose and glucuronate interconversions: 8, 18
- Lysine biosynthesis: 8, 5
- Glycerolipid metabolism: 8, 27
- Butanoate metabolism: 8, 4
- One carbon pool by folate: 7, 8
- Lysine degradation: 7, 8
- Monoterpenoid biosynthesis: 7, 3
- Lipopolysaccharide biosynthesis: 7, 4
- Ether lipid metabolism: 7, 11
- Anthocyanin biosynthesis: 7, 2
- Zeatin biosynthesis: 7, 14
- beta-Alanine metabolism: 6, 8
- Biotin metabolism: 6, 13
- Selenocompound metabolism: 6, 7
- Fluorobenzoate degradation: 6, 4
- Vitamin B6 metabolism: 5, 4
- Benzoate degradation: 5, 3
- Tropane, piperidine and pyridine alkaloid biosynthesis: 5, 17
- Arachidonic acid metabolism: 5, 9
- Chlorocyclohexane and chlorobenzene degradation: 5, 3
- Polycyclic aromatic hydrocarbon degradation: 5, 84
- Caffeine metabolism: 5, 2
- Drug metabolism - cytochrome P450: 5, 21
- Glycosaminoglycan degradation: 5, 6
- Propanoate metabolism: 4, 2
- Carbon fixation in photosynthetic organisms: 4, 14
- Flavone and flavonol biosynthesis: 4, 3
- Glucosinolate biosynthesis: 4, 2
- DDT degradation: 4, 6
- Lipoic acid metabolism: 4, 4
- Geraniol degradation: 4, 6
- Sulfur metabolism: 3, 1
- Streptomycin biosynthesis: 3, 5
- Taurine and hypotaurine metabolism: 3, 1
- Phosphonate and phosphinate metabolism: 3, 2
- Primary bile acid biosynthesis: 3, 4
- Peptidoglycan biosynthesis: 3, 4
- Ethylbenzene degradation: 3, 7
- Styrene degradation: 3, 4
- Caprolactam degradation: 3, 5
- Glycosylphosphatidylinositol (GPI)-anchor biosynthesis: 3, 22
- Glycosphingolipid biosynthesis - globo series: 3, 4
- Sesquiterpenoid and triterpenoid biosynthesis: 3, 1
- Carbon fixation pathways in prokaryotes: 2, 4
- Methane metabolism: 2, 8
- Synthesis and degradation of ketone bodies: 2, 2
- 4-hydroxyphenylacetate degradation: 2, 3
- Indole alkaloid biosynthesis: 2, 6
- Chloroalkane and chloroalkene degradation: 2, 2
- Retinol metabolism: 2, 1
- pyruvate fermentation to acetate and lactate I: 2, 8
- Glycosphingolipid biosynthesis - ganglio series: 2, 4
- pyruvate fermentation to ethanol II: 1, 1
- S-methyl-L-methionine cycle: 1, 1
- D-sorbitol biosynthesis I: 1, 1
- monoterpene biosynthesis: 1, 1
- L-lysine biosynthesis I: 1, 1
- Isoquinoline alkaloid biosynthesis: 1, 1
- indole-3-acetate inactivation IX: 1, 1
- Stilbenoid, diarylheptanoid and gingerol biosynthesis: 1, 70
- lactose degradation II: 1, 2
- rubber biosynthesis: 1, 6
- anaerobic aromatic compound degradation (Thauera aromatica): 1, 3
- unsaturated, even numbered fatty acid beta-oxidation: 1, 4
- superpathway of ergosterol biosynthesis I: 1, 2
- ophiobolin F biosynthesis: 1, 1
- UREA CYCLE: 1, 1
- Insect hormone biosynthesis: 1, 1
- superpathway of cytosolic glycolysis (plants), pyruvate dehydrogenase and TCA cycle: 1, 1
- Butirosin and neomycin biosynthesis: 1, 1
- (aminomethyl)phosphonate degradation: 1, 5
- polymethylated kaempferol biosynthesis: 1, 1
- Various types of N-glycan biosynthesis: 1, 1
- 2'-deoxymugineic acid phytosiderophore biosynthesis: 1, 1

Biomass reaction Biomass synthesis (Leaf): 0.029 C00002_biomass + 30 ATP + 0.39 C00025_biomass + 0.14 C00037_biomass + 0.107 C00041_biomass + 0.0039 C00044_biomass + 0.001 C00047_biomass + 0.162 C00049_biomass + 0.0032 C00063_biomass + 0.35 C00064_biomass + 0.21 C00065_biomass + 0.002 C00073_biomass + 0.0028 C00075_biomass + 0.04 C00078_biomass + 0.08 C00079_biomass + 0.03 C00082_biomass + 0.096 C00089_biomass + 0.024 C00097_biomass + 0.14 C00123_biomass + 0.0027 C00131_biomass + 0.01 C00148_biomass + 0.39 C00152_biomass + 0.282 C00181_biomass + 0.1 C00183_biomass + 0.086 C00188_biomass + 0.026 C00249_biomass + 0.053 C00267_biomass + 0.00166 C00286_biomass + 0.265 C00369_biomass + 0.06 C00407_biomass + 0.0018 C00458_biomass + 0.0028 C00459_biomass + 0.048 C00590_biomass + 0.305 C00760_biomass + 0.056 C02325_biomass + 0.053 C02336_biomass + 0.04 C02646_biomass => Biomass + 30 ADP + 30 Orthophosphate